Rienksma2014 - Genome-scale constraint-based metabolic model of M.tuberculosis (BioModels MODEL1411110000): Tyrosine metabolism
Organism: Mycobacterium tuberculosis
5 reactions and 2 genes.

- 3-(4-Hydroxyphenyl)pyruvate + Oxygen → CO2 + Homogentisate in the cytoplasm. R02521 (EC 1.13.11.27), no gene assigned.
- Oxygen + Homogentisate → 4-Maleylacetoacetate in the cytoplasm. R02519 (EC 1.13.11.5), no gene assigned.
- 4-Maleylacetoacetate ⇌ 4-Fumarylacetoacetate in the cytoplasm. R03181 (EC 5.2.1.2), no gene assigned.
- H2O + 4-Fumarylacetoacetate → Fumarate + Acetoacetate in the cytoplasm. R01364 (EC 3.7.1.2), no gene assigned.
- L-Glutamate + 3-(4-Hydroxyphenyl)pyruvate ⇌ 2-Oxoglutarate + L-Tyrosine in the cytoplasm. R00734 (EC 2.6.1.1, 2.6.1.2), encoded by Rv3565 or Rv0337c.

Genes: Rv3565, Rv0337c